Organism: Homo sapiens
EC: 2.7.4.3
Specific function: Broad activity as an NMP kinase. AMP and dAMP are the preferred substrates of all tested NMPs, but CMP and dCMP are also good substrates. IMP can be phosphorylated, but to a much lesser extent. Adenylate and cytidylate can serve as phosphate acceptors.

Reactions:
Adenosine triphosphate + Adenosine monophosphate = ADP (experimental data)

Pathways:
Basal transcription factors (map03022); Ribosome biogenesis in eukaryotes (map03008)

Associated metabolites:
Adenosine triphosphate; Adenosine monophosphate; ADP

Gene Ontology:
Cellular component: Cajal body
Molecular function: ATP binding; adenylate kinase activity

Protein: Adenylate kinase isoenzyme 6 (gene TAF9, UniProt Q9Y3D8, HMDBP11798, locus 5q11.2-q13.1); also called ATP-AMP transphosphorylase 6, Coilin-interacting nuclear ATPase protein, hCINAP